Curated chemical-gene interactions, Comparative Toxicogenomics Database
Organism: Oryzias javanicus

The compound results in increased expression of mRNA:
- ADSS2, AHR1B, BHMT, COX6C, HAMP, MYO9B, OMA1, PTPRE, RPS13, SMAD4 (PMID 21220043)

The compound results in decreased expression of mRNA:
- ABRAXAS1, CRYGM3, CTNNB1, RPL36A, RPS13 (PMID 21220043)

Compound: Toxaphene (MeSH D014112)
